A biochemical reaction

Equation
D-Threitol + NADP+ <=> D-Erythrulose + NADPH + H+

Compounds
* NADPH (C00005, C21H30N7O17P3)
* NADP+ (C00006, C21H29N7O17P3)
* H+ (C00080, H)
* D-Erythrulose (C02022, C4H8O4)
* D-Threitol (C16884, C4H10O4)

Substrate-product pairs
* NADPH / NADP+ (RC00001)
* D-Erythrulose / D-Threitol (RC00089)

Name of this reaction: D-threitol:NADP+ oxidoreductase
KEGG reaction R08573

Enzymes
* erythrulose reductase (EC 1.1.1.162)

Cross-references
* RHEA: 18008
